Organism: Pseudomonas aeruginosa PAO1
Location: Unknown
General function: metabolic process
Specific function: carbon-sulfur lyase activity

Gene Ontology
Function: carbon-sulfur lyase activity
Process: metabolic process

Protein: hypothetical protein (PA2706)